Organism: Homo sapiens

Regulation collected from pathway and interaction resources:
1. AR (Androgen receptor) regulates transcription of [this gene product] [HTRIdb; PMID 20610535]

Intercellular roles and location: intracellular

Target: ZCCHC4
Identifier: Q9H5U6
Protein name: rRNA N(6)-adenosine-methyltransferase ZCCHC4